Organism: Corynebacterium efficiens (strain DSM 44549 / YS-314 / AJ 12310 / JCM 11189 / NBRC 100395)

Sub-pathway: CoA from (R)-pantothenate
Step 1 of 5: Pantothenate kinase, gene coaA (CE1057), UniProt Q8FQR2, EC 2.7.1.33
  (R)-pantothenate + ATP = (R)-4'-phosphopantothenate + ADP + H(+) [RHEA:16373]
  Location: Cytoplasm
  Evidence for the pathway: by sequence model
Step 4 of 5: Phosphopantetheine adenylyltransferase, gene coaD (CE1441), UniProt Q8FPP9, EC 2.7.7.3
  (R)-4'-phosphopantetheine + ATP + H(+) = 3'-dephospho-CoA + diphosphate [RHEA:19801]
  Cofactors: Mg(2+)
  Location: Cytoplasm
  Evidence for the pathway: by sequence model
Step 5 of 5: Dephospho-CoA kinase, gene coaE (CE1459), UniProt Q8FPN2, EC 2.7.1.24
  3'-dephospho-CoA + ATP = ADP + CoA + H(+) [RHEA:18245]
  Location: Cytoplasm
  Function: Catalyzes the phosphorylation of the 3'-hydroxyl group of dephosphocoenzyme A to form coenzyme A.
  Evidence for the pathway: by sequence model

Pathway: coenzyme A biosynthesis (cofactor biosynthesis) in Corynebacterium efficiens (strain DSM 44549 / YS-314 / AJ 12310 / JCM 11189 / NBRC 100395).
